# GRM7 mutation
KEGG variant 2917v1, Homo sapiens
Type: Loss of function
Gene: GRM7  metabotropic glutamate receptor 7 isoform a precursor

Variations
mutations; OmimVar: 604101

Networks
Neuroactive ligand signaling (nt06544)

Diseases
Neurodevelopmental disorder with seizures, hypotonia, and brain imaging abnormalities (H02886)

References
Marafi D et al. Biallelic GRM7 variants cause epilepsy, microcephaly, and cerebral atrophy. Ann Clin Transl Neurol 7:610-627 (2020) doi:10.1002/acn3.51003
